Curated chemical-gene interactions, Comparative Toxicogenomics Database
Organism: Hoplias malabaricus

The compound results in increased activity of protein:
- CAT, G6PD (PMID 18675336)

The compound results in decreased activity of protein:
- CAT (PMID 18675336)

Interactions in context:
- [DDT co-treated with the compound] results in increased activity of CAT protein (PMID 18675336)
- [DDT co-treated with the compound] results in increased activity of G6PD protein (PMID 18675336)

Compound: Methylmercury Compounds (MeSH D008767)
